MIBiG BGC0002775: WLIP

Organism: Pseudomonas fakonensis strain COW40 (NCBI taxon 2842355)
Biosynthetic class: NRPS, Type I
Locus: CP077076.1, positions 2836256-2873832. Evidence linking the locus to the compound: Correlation of genomic and metabolomic data [doi:10.1128/msystems.00988-22]
Annotation: completeness complete, quality high, entry pending.

Compounds
WLIP: also called White Line Inducing Principle; C54H95N9O16, 1125.6897 Da; class Lipopeptide; SMILES CCCCCCC[C@H](CC(=O)N[C@@H](CC(C)C)C(=O)N[C@H](CCC(=O)O)C(=O)N[C@@H]1[C@H](OC(=O)[C@@H](NC(=O)[C@H](NC(=O)[C@@H](NC(=O)[C@H](NC(=O)[C@H](NC(=O)[C@H](NC1=O)C(C)C)CC(C)C)CO)CC(C)C)CO)[C@@H](C)CC)C)O; bioactivity: anti-Gram-positive, antifungal; structure evidence: NMR [doi:10.1128/msystems.00988-22]; database ids pubchem:71718880

Genes, in cluster order
KSS94_12750 (QXH53926.1; 472 aa, - strand): efflux transporter outer membrane subunit. predicted role: transport
KSS94_12755 (QXH53927.1; 254 aa, - strand): helix-turn-helix transcriptional regulator
KSS94_12760 (QXH53928.1; 2102 aa, + strand): amino acid adenylation domain-containing protein. predicted role: biosynthetic; domain order Condensation_Starter - AMP-binding - PCP - Condensation_Dual - AMP-binding - PCP
KSS94_12765 (QXH53929.1; 4300 aa, + strand): amino acid adenylation domain-containing protein. predicted role: biosynthetic; domain order Condensation_Dual - AMP-binding - PCP - Condensation_Dual - AMP-binding - PCP - Condensation_Dual - AMP-binding - PCP - Condensation_Dual - AMP-binding - PCP
KSS94_12770 (QXH53930.1; 3788 aa, + strand): amino acid adenylation domain-containing protein. predicted role: biosynthetic; domain order Condensation_Dual - AMP-binding - PCP - Condensation_LCL - AMP-binding - PCP - Condensation_Dual - AMP-binding - PCP - Thioesterase - Thioesterase
macA (KSS94_12775, QXH53931.1; 385 aa, + strand): macrolide transporter subunit MacA. predicted role: transport
KSS94_12780 (QXH53932.1; 666 aa, + strand): MacB family efflux pump subunit. predicted role: transport
KSS94_12785 (QXH53933.1; 214 aa, - strand): helix-turn-helix transcriptional regulator

References: doi:10.1128/msystems.00988-22, doi:10.1128/aem.00335-12, doi:10.1094/mpmi-19-1113